MPEG1
Organism: Homo sapiens
Identifier: Q2M385
Protein name: Macrophage-expressed gene 1 protein

Regulation collected from pathway and interaction resources:
- CHEK2 (Serine/threonine-protein kinase Chk2) activates MPEG1 [RLIMS-P, SIGNOR; PMID 24798733]
- AR (Androgen receptor) regulates transcription of MPEG1 [HTRIdb; PMID 20610535]
- Phosphorylation at Thr288 by CHEK2 [RLIMS-P, SIGNOR; PMID 24798733]

Intercellular roles and location: cell surface, ecm, extracellular, intracellular, secreted, transmembrane, transmembrane predicted